MNXR122771: RXN-9354.c

Reaction: ubiquinone-10 + NH4(+) + H2O = CO2 + rhodoquinone-10
Not balanced or not checked.
Compounds:
- ubiquinone-10 (MNXM1364539; chebi:46245), C59H90O4, charge 0, SMILES COC1=C(OC)C(=O)C(C/C=C(\C)CC/C=C(\C)CC/C=C(\C)CC/C=C(\C)CC/C=C(\C)CC/C=C(\C)CC/C=C(\C)CC/C=C(\C)CC/C=C(\C)CCC=C(C)C)=C(C)C1=O
- NH4(+) (MNXM729302; chebi:28938), H4N, charge 1, SMILES [H][N+]([H])([H])[H]
- H2O (WATER; mnx:WATER), H2O, charge 0, SMILES [H]O[H]
- CO2 (MNXM13; chebi:16526), CO2, charge 0, SMILES O=C=O
- rhodoquinone-10 (MNXM21578; metacycM:CPD-9613), C58H89NO3, charge 0, SMILES COC1=C(N)C(=O)C(C)=C(C/C=C(\C)CC/C=C(\C)CC/C=C(\C)CC/C=C(\C)CC/C=C(\C)CC/C=C(\C)CC/C=C(\C)CC/C=C(\C)CC/C=C(\C)CCC=C(C)C)C1=O

The same reaction in each source database:
- MetaCyc RXN-9354: ubiquinone-10 + ammonium + H2O => rhodoquinone-10 + CO2
- ModelSEED rxn25515 (RXN-9354.c): H2O + NH3 + Ubidecarenone = CO2 + 7 H+ + rhodoquinone-10
- ModelSEED rxn47152: H2O + Ubidecarenone + NH4+ = CO2 + 7 H+ + rhodoquinone-10
